Kinetic measurements of one enzymatic reaction
Glycine max: xanthine dehydrogenase (EC 1.17.1.4). Source: Soybean nodule xanthine dehydrogenase: a kinetic study (PMID 6573870).
  - forward direction; tissue nodule; pH 7.5, 25 °C; concentration(Xanthine) 5e-05 M, Km(3-Acetylpyridine-adenine dinucleotide) 2.1e-05 ± 2.5e-06 M

Reaction: H2O + Xanthine + 3-Acetylpyridine-adenine dinucleotide <-> H+ + Urate + Reduced 3-acetylpyridine-adenine dinucleotide (SABIO-RK)